SLP-76-Cbl-Grb2-Shc complex, Fc receptor gamma-R1 stimulated

Organism: Homo sapiens

Subunits:
E3 ubiquitin-protein ligase CBL (CBL, UniProt P22681), EC 6.3.2.-. Participates in signal transduction in hematopoietic cells. Adapter protein that functions as a negative regulator of many signaling pathways that start from receptors at the cell surface. Acts as an E3 ubiquitin-protein ligase, which accepts ubiquitin from specific E2 ubiquitin-conjugating enzymes, and then transfers it to substrates promoting their degradation by the proteasome. Recognizes activated receptor tyrosine kinases, including PDGFA, EGF and CSF1, and terminates signaling
Growth factor receptor-bound protein 2 (GRB2, UniProt P62993). Isoform GRB3-3 does not bind to phosphorylated epidermal growth factor receptor (EGFR) but inhibits EGF-induced transactivation of a RAS-responsive element. Isoform GRB3-3 acts as a dominant negative protein over GRB2 and by suppressing proliferative signals, may trigger active programmed cell death
Lymphocyte cytosolic protein 2 (LCP2, UniProt Q13094)
SHC-transforming protein 1 (SHC1, UniProt P29353)